OptFlux repository model iFap484: Fructose and Mantose/Exchange
Organism: Faecalibacterium prausnitzii
2 reactions.

reaction | equation | compartment | EC | gene rule | PMID
D-mannose transport via diffusion (extracellular to periplasm) | D-Mannose_C6H12O6 [boundary] ⇌ D-Mannose_C6H12O6 [extraorganism] | several | - | - | - Closed in the default model.
Boundary reactions, boundary, closed by default: D-Fructose_C6H12O6.